3,4,5,3',4'-pentachlorobiphenyl
Phasianus colchicus, Comparative Toxicogenomics Database, MeSH C023035

3,4,5,3',4'-pentachlorobiphenyl results in increased activity of protein:
- AHR (PMID 22923492)
